A KEGG ortholog group

## Functional classification
- KEGG Orthology (KO) > Not Included in Pathway or Brite > Unclassified: signaling and cellular processes > Structural proteins

This ortholog is S-layer glycoprotein.
KEGG ortholog K26284
Symbol: csg

## References
- Lechner J and Sumper M. The primary structure of a procaryotic glycoprotein. Cloning and sequencing of the cell surface glycoprotein gene of halobacteria. J Biol Chem 262:9724-9 (1987) PMID:3036870
